MNXR136325: anteisoheptadecanoyl-lysylphosphatidylglycerol synthesis

Reaction: diphosphate + AMP + Anteisoheptadecanoyllysylphophatidylglycerol = L-lysine + ATP + Dianteisoheptadecanoylphosphatidylglycerol
Not balanced or not checked.

The same reaction in each source database:
- ModelSEED rxn10329 (anteisoheptadecanoyl-lysylphosphatidylglycerol synthesis): ATP + L-Lysine + Dianteisoheptadecanoylphosphatidylglycerol = PPi + AMP + H+ + Anteisoheptadecanoyllysylphophatidylglycerol
